EC 2.3.1.48: histone acetyltransferase (BRENDA) (part 16 of 26)

Function (continued):
- metabolism (megakaryoblastic leukemia 1 (MKL1, also named MRTF-A), a myocardin-related transcription factor, and histone acetyltransferase p300 can synergistically augment the expression of atechol-O-methyltransferase COMT gene, increase the metabolic rate of estrogen, and thus reduce the proliferation of MCF-7 breast cancer cells stimulated by estrogen. Transactivation of COMT induced by MKL1 and p300 is mediated via MKL1-SRF-CArG-box signal transduction); Homo sapiens [Liu 2013]
- metabolism (stress granule formation is a conserved cellular stress response. Elevated acetyl-CoA levels suppress the formation of glucose-deprived stress granules, decreased acetyl-CoA levels enhance stress granule formation upon glucose deprivation. NuA4 mutant cells exhibit reduced Pab1-GFP cytoplasmic foci upon glucose deprivation. Suppression of glucose-deprived stress granule formation by eaf7DELTA mutants is mediated by increased acetyl-CoA. Acc1 activity is reduced in eaf1DELTA cells); Saccharomyces cerevisiae [Rollins 2017]
- metabolism (the ablation of Cullin4-RING E3 ubiquitin ligase CRL4 leads to the stabilization of isoform Gcn5 in cells with depleted And-1, and Cdc10-dependent transcript 2, i.e. Cdt2, serves as a substrate receptor protein of CRL4. Overexpression of Cdt2 reduces the isoform Gcn5 protein levels, and CRLCdt2 is sufficient to ubiquitinate Gcn5 both in vivo and in vitro. And-1 stabilizes Gcn5 by impairing the interaction between Gcn5 and CRLCdt2 and thereby preventing Gcn5 ubiquitination and degradation. The degradation of Gcn5 is not dependent on proliferating cell nuclear antigen); Homo sapiens [Li 2011]
- metabolism (the enzyme regulates osteogenic differentiation of mesenchymal stem cells by inhibiting nuclear factor kappaB. The enzyme represses nuclear factor kappa B-dependent transcription and inhibits the nuclear factor kappaB signaling pathway); Mus musculus [Zhang 2016]
- metabolism (two prototypical GNAT family members, GCN5 (general control nonrepressed-protein 5, lysine acetyltransferase (KAT)2a) and p300/CBP-associated factor (p300/CBP-associated factor (PCAF), Kat2b) contribute to Treg functions through partially distinct and partially overlapping mechanisms); Mus musculus [Liu 2019a]
- metabolism (two prototypical GNAT family members, GCN5 (general control nonrepressed-protein 5, lysine acetyltransferase (KAT)2a) and p300/CBP-associated factor (p300/CBP-associated factor (PCAF), Kat2b) contribute to Treg functions through partially distinct and partially overlapping mechanisms. Transplants in mice lacking PCAF undergo acute allograft rejection. PCAF deletion also enhances anti-tumor immunity in immunocompetent mice. Dual deletion of GCN5 and PCAF leads to decreased Treg stability and numbers in peripheral lymphoid tissues, and mice succumbed to severe autoimmunity by 3-4 weeks of life); Mus musculus [Liu 2019a]
- metabolism analysis of connections between NuA4, inositol, and Sec14, which is a phosphatidylinositol/phosphatidylcholine transfer protein. Overview of phospholipid metabolism. Sec14 (UniProt ID P24280) is an essential phospholipid-binding protein that coordinates the metabolism of phosphatidylinositol-4-phosphate with phosphatidylcholine (PC) at the Golgi to create a lipid environment necessary for trafficking events; Saccharomyces cerevisiae [Dacquay 2017]
- NuA4 is a 13-subunit KAT complex containing the essential catalytic domain Esa1 and held together by the scaffolding protein Eaf1; Saccharomyces cerevisiae [Dacquay 2017]
- physiological function (ARD1-mediated aurora kinase A (AuA) acetylation promotes cell proliferation and migration. ARD1-mediated AuA acetylation at K75/K125 enhances AuA kinase activity. Cells overexpressing AuA double mutant K75R/K125R display a dramatically decreased level of acetylated AuA, suggesting that these sites are critical for the acetylation of AuA by ARD1. AuA interacts with ARD1, and AuA acetylation is regulated by functional ARD1); Homo sapiens [Lu Vo 2017]
- physiological function (ATAC2 not only carries out an enzymatic function but also plays an architectural role in the stability of mammalian ATAC); Mus musculus, Homo sapiens [Guelman 2009]
- physiological function (Asn is needed to regulate allosterically activity of SvePatA. Asp16 and Ser17 at the interface between beta1 and alpha1 may somehow affect the Cys binding of AmiPatA. Lys112 and Pro113 are not involved in the Asn binding of SvePatA. It is likely that the Pat enzymes are carefully regulated at the transcriptional and post-translational levels in response to changes of the intracellular signals that control the acetylation of specific proteins, which in turn mould the metabolic network. The relationship between the structure and function of SvePatA and AmiPatA showed that some amino acid residues at the interface between beta1-sheet and alpha1-helix may affect the ligand-binding activity. The archetypical acetyltransferases AAPatAs possessing GNAT and ACT domains show a novel signaling pathway for regulating the acetylation of cellular proteins. The acetylation level of proteins may be closely correlated with intracellular concentrations of Asn and Cys in Actinobacteria); Streptomyces venezuelae [Zhang 2018a]
- physiological function (CBP regulates neurobehavioural development, the enzyme activity and histone acetylation is required for control of neural cortical precursor competency to differentiate, regulation via environmental factors); Mus musculus [Wang 2010]
- physiological function (Elp3 is the catalytic subunit of the well-conserved transcription elongator complex. Apicomplexa lack all other elongator subunits, suggesting that the Elp3 in these organisms plays a role independent of transcription. Enzyme TgElp3 is essential in Toxoplasma and must be positioned at the mitochondrial surface for parasite viability); Toxoplasma gondii [Stilger 2013]
- physiological function (Esa1 catalytic HAT activity is essential in yeast binding acetyl-CoA or lysine substrates and positively regulating the activities of NuA4 and Piccolo NuA4, Esa1 is involved in DNA damage repair); Saccharomyces cerevisiae [Decker 2008]
- physiological function (Esa1 mediates increased H4 acetylation and enhanced chromatin remodeling complex RSC occupancy and histone eviction in coding sequences and stimulates the rate of transcription elongation by polymerase II); Saccharomyces cerevisiae [Ginsburg 2009]
- physiological function (GCN5 has a general repressive effect on microRNAs, miRNAs, that guide sequence-specific posttranscriptional gene silencing, but is required for expression of a subset of MIRNA genes, overview); Arabidopsis thaliana [Kim 2009a]
- physiological function (GCN5 is an important histone acetyltransferase that is required for gene expression changes involved in numerous plant development pathways and responses to environmental conditions in Arabidopsis. Histone acetyltransferase GCN5 is essential for heat stress-responsive gene activation and thermotolerance in Arabidopsis thaliana); Arabidopsis thaliana [Hu 2015]
- physiological function (GCN5-related N-acetyltransferases (GNATs) are a large and diverse group of enzymes which catalyze the transfer of an acetyl group from acetyl coenzyme A (Ac-CoA) to the amine group of a substrate. Substrates include protein N-terminus, lysine of histone tails, and other small molecules such as aminoglycoside, serotonin, and glucose-6-phosphate); Pseudomonas aeruginosa [Shin 2017]
- physiological function (HBO1 histone acetylase is important for DNA replication licensing in a Cdt1-dependent manner, overview. HBO1 plays a direct role at replication origins as a coactivator of the Cdt1 licensing factor. As HBO1 is also a transcriptional coactivator, it has the potential to integrate internal and external stimuli to coordinate transcriptional responses with initiation of DNA replication. HBO1 is not required for Cdt1 association with replication origins); Homo sapiens [Miotto 2008]
- physiological function (Hbo1 plays a role as chromatin factor serving as a positive regulator of DNA replication , chromatin structure plays an important role in DNA replication initiation); Homo sapiens [Iizuka 2009]
- physiological function (KAT6A suppresses cellular senescence through the regulation of suppressors of the CDKN2A locus, a function that requires its KAT activity); Homo sapiens [Priebbenow 2020]
- physiological function (MYST protein acetyltransferase activity requires active site lysine autoacetylation); Homo sapiens, Saccharomyces cerevisiae [Yuan 2012]
- physiological function (MYST1 plays a role in tumor suppression mechanisms, functional composition and mechanisms of MYST1-containing complexes, overviewS); Drosophila melanogaster, Homo sapiens [Dmitriev 2008]
- physiological function (Mst1 is essentially required for damage response and chromosome segregation, it plays essential roles in maintenance of genome stability and recovery from DNA damage); Schizosaccharomyces pombe [Gomez 2008]
- physiological function (N-terminal acetylation catalyzed by NATs is one of the most common protein modifications in eukaryotes, affecting about 80% human proteins. In general, NATs acetylate N-terminal residues of newly synthesized proteins from ribosomes in an irreversible manner. N-terminal acetylation is known to be closely related to protein stability, interaction, and localization. Human ARD1/NAA10 expanded its' role to lysine acetyltransferase (KAT) that post-translationally acetylates internal lysine residues of proteins. Size-exclusion analysis reveals that most recombinant hARD1/NAA10 forms oligomers. While oligomeric recombinant hARD1/NAA10 loses its ability for lysine acetylation, its monomeric form clearly exhibits lysine acetylation activity in vitro. In contrast to N-terminal acetylation, lysine acetylation catalyzed by KATs is reversibly regulated by lysine deacetyltransferases (KDACs) that remove acetyl groups from lysine residues in protein. hARD1 regulates a wide range of cellular functions, including cell cycle, apoptosis, migration, stress response, and differentiation. NAT and KAT activity might be independently regulated, relying on the interaction partners); Homo sapiens [Vo 2020]
- physiological function (Qkf/Morf requirement in neural stem cell/neural progenitor self-renewal with an additional role in some other cell types such as osteoblasts and germ cells. Qkf in adult neurogenesis in vivo, overview); Mus musculus [Voss 2009]
- physiological function (Rtt109 is important for repairing replication-associated lesions and has functions in addition to maintaining genome stability); Saccharomyces cerevisiae [Fillingham 2008]
- physiological function (Rtt109 is important for yeast model organisms to survive DNA damage and maintain genome integrity, and Rtt109 is particularly important for fungal pathogenicity); Candida albicans [Lopes da Rosa 2010]
- physiological function (Sas2 is required for subtelomeric reporter transgene silencing, but also for transcriptional activity of transgenes integrated into rDNA, for transcriptional activation of a mutated HMRE silent mating type locus and for protection of euchromatin from heterochromatin spreading); Saccharomyces cerevisiae [Voss 2009]
- physiological function (Tip60 plays multiple roles in chromatin remodeling processes. Tip60 is a partner of the epigenetic integration platform interplayed by UHRF1, DNMT1 and HDAC1 involved in the epigenetic code replication); Homo sapiens [Achour 2009]
- physiological function (acetylation of histones in the promoter region is a key step in transcription initiation. histone acetyltransferase p300 promotes MKL1-mediated transactivation of catechol-O-methyltransferase gene. Histone acetyltransferase p300 is recruited to the promoters of certain cardiac and smooth muscle specific genes to enhance the transactivation activity of myocardin, which is a master regulator in cardiovascular differentiation and development); Homo sapiens [Liu 2013]
- physiological function (an important role for PCAF in arteriogenesis. Enzyme PCAF modulates post-ischemic gene regulation); Mus musculus [Bastiaansen 2013]
- physiological function (arrest defective 1 (ARD1), also known as N(alpha)-acetyltransferase 10 (NAA10) is originally identified as an N-terminal acetyltransferase (NAT) that catalyzes the acetylation of N-termini of newly synthesized peptides. Mammalian ARD1/NAA10 also plays a roleas lysine acetyltransferase (KAT) that posttranslationally acetylates internal lysine residues of proteins. ARD1/NAA10 is the only enzyme with both NAT (EC 2.3.1.255) and KAT (EC 2.3.1.48) activities. NATs acetylate N-terminal residues of newly synthesized proteins from ribosomes in an irreversible manner. N-terminal acetylation is known to be closely related to protein stability, interaction, and localization. lysine acetylation catalyzed by KATs is reversibly regulated by lysine deacetyltransferases (KDACs) that remove acetyl groups from lysine residues in proteins. While acetylation neutralizes the positive charge on lysine residues, deacetylation recovers it, thereby causing a change in electronic and conformational properties of proteins. Acetylation and deacetylation of lysine residues serve as the switches that turn-on and turn-off the cellular signal pathways and regulate diverse biological events. Any unbalance between lysine acetylation and deacetylation results in the improper regulation of biological processes and may cause various types of human diseases such as cancer and neurodegeneration); Homo sapiens [Vo 2020]
- physiological function (at least one physiological function of the acetylation of HBsu at key lysine residues by lysine acetyltransferase YfmK is to regulate nucleoid compaction, analogous to the role of histone acetylation in eukaryotes. Acetylation is a regulatory component of the function of HBsu in nucleoid compaction. HBsu belongs to the highly conserved HU family of nucleoid-associated proteins (NAPs) and is essential for viability in Bacillus subtilis. In bacteria, the NAPs are largely responsible for chromosome compaction); Bacillus subtilis [Carabetta 2019]
- physiological function (autophagy is an evolutionarily conserved catabolic process involved in several physiological and pathological processes. Although primarily cytoprotective, autophagy can also contribute to cell death. The histone H4 lysine 16 acetyltransferase hMOF regulates the outcome of autophagy. Induction of autophagy by rapamycin is coupled to reduction of histone H4 lysine 16 acetylation through downregulation of the histone acetyltransferase hMOF); Homo sapiens [Fuellgrabe 2013]
- physiological function (co-expression of histone acetyltransferase E1A binding protein p300 dramatically enhances Pax5-mediated transcriptional activation. The p300-mediated enhancement is dependent on its intrinsic histone acetyltransferase activity. Moreover, p300 interacts with the C terminus of Pax5 and acetylates multiple lysine residues within the paired box DNA-binding domain of Pax5. Mutations of lysine residues 67 and 87/89 to alanine within Pax5 abolish p300-mediated enhancement of Pax5-induced Luc-CD19 reporter expression in HEK-293 cells); Homo sapiens [He 2011]
- physiological function (coexpressing isoform TIP60 decreases the transcriptional activation ability of c-Myb in functional reporter assays. TIP60 binds to the c-Myb target gene c-Myc promoter in a c-Myb-dependent manner. Knockdown of isoform Tip60 expression by siRNA increases endogenous c-Myc expression. c-Myb is associated with histone deacetylases HDAC1 and HDAC2, known to interact with TIP60 and repress transcription); Homo sapiens [Zhao 2012]
- physiological function (conserved role for Tip60, the mammalian homologue of Saccharomyces cerevisiae Esa1, in the regulation of stress granules in human breast cancer cells. Stress granule formation is a conserved cellular stress response. Tip60 affects stress granule levels in mammalian cells); Homo sapiens [Rollins 2017]
- physiological function (enzyme GCN5 is a lysine acetyltransferase that generally regulates gene expression, expression of GCN5 promotes cell growth and the G1/S phase transition in multiple lung cancer cell lines. The enzyme potentiates the growth of non-small cell lung cancer via promotion of E2F1, cyclin D1, and cyclin E1 expression. E2F1 associates with and recruits GCN5 to sites of DNA damage. E2F1 is required for the GCN5-mediated regulation of lung cancer cell growth and for theG1/S transition. Cyclin D1 and cyclin E1 are downstream targets of E2F1. GCN5 is enriched at the E2F1-binding site of the cyclin D1, cyclin E1, or E2F1 promoters); Homo sapiens [Chen 2013]
- physiological function (enzyme HBO1 is responsible for the bulk acetylation of histone H4 and H3K14. HBO1 functions as the core catalytic subunit in multimeric complexes established by cofactors and accessory proteins. HBO1 affords multiple functions in various processes such as DNA replication, gene transcription, protein ubiquitination, immune regulation, stem cell pluripotent and self-renewal maintenance as well as embryonic development. HBO1 functions as the core catalytic subunit in multimeric complexes established by cofactors and accessory proteins. HBO1 is reported to participate in transcriptional regulation in alternative complexes such as HBO1-SIX1 and HBO1-Niam. HBO1 encourages tissue-specific gene expression, for it participates in intragenic histone acetylation and mediated Pol II binding in regulating the expression of endothelial VEGFR-2. HBO1-mediated histone acetylation enables the accession of transcriptional factors to the chromatin and regulates the initiation of transcription. Alternatively, HBO1 complexes occupies the coding region to afford a direct role in transcriptional elongation. HBO1 might acetylate the transcriptional factors and change their protein-protein interactions. HBO1 facilitates chromatin loading of minichromosome maintenance (MCM) complexes and promotes DNA replication licensing. Loading of MCM complexes to chromatin is the final step of the prereplicative complexes assembly. Indispensable roles of HBO1 in chromosome remodeling and DNA replication, the mechanism regarding how HBO1 facilitates MCM loading and the involved protein-protein interactions is analyzed. HBO1 is required for T cell development and immune regulation. HBO1 acetyltransferase complexes and activity regulation, overview. Multiple functions of HBO1 are realized by the formation of protein complexes with different cofactors or partner proteins. HBO1 functions in spermatogenesis); Mus musculus [Lan 2020]
- physiological function (enzyme HBO1 is responsible for the bulk acetylation of histone H4 and H3K14. HBO1 functions as the core catalytic subunit in multimeric complexes established by cofactors and accessory proteins. HBO1 affords multiple functions in various processes such as DNA replication, gene transcription, protein ubiquitination, immune regulation, stem cell pluripotent and self-renewal maintenance as well as embryonic development. HBO1 functions as the core catalytic subunit in multimeric complexes established by cofactors and accessory proteins. HBO1 is reported to participate in transcriptional regulation in alternative complexes such as HBO1-SIX1 and HBO1-Niam. HBO1 encourages tissue-specific gene expression, for it participates in intragenic histone acetylation and mediated Pol II binding in regulating the expression of endothelial VEGFR-2. HBO1-mediated histone acetylation enables the accession of transcriptional factors to the chromatin and regulates the initiation of transcription. Alternatively, HBO1 complexes occupies the coding region to afford a direct role in transcriptional elongation. HBO1 might acetylate the transcriptional factors and change their protein-protein interactions. HBO1 facilitates chromatin loading of minichromosome maintenance (MCM) complexes and promotes DNA replication licensing. Loading of MCM complexes to chromatin is the final step of the prereplicative complexes assembly. Indispensable roles of HBO1 in chromosome remodeling and DNA replication, the mechanism regarding how HBO1 facilitates MCM loading and the involved protein-protein interactions is analyzed. HBO1 is required for T cell development and immune regulation. HBO1 acetyltransferase complexes and activity regulation, overview. Multiple functions of HBO1 are realized by the formation of protein complexes with different cofactors or partner proteins. The components of HBO1 acetyltransferase complexes and related downstream pathways may also contribute to the activity of HBO1 in cell proliferation. For example, Jade-2-mediated HBO1 acetylation activity enhances the expression of mechano-transductor signaling factor YAP1 to modulate cell elasticity in ovarian cancer. Besides, mutations in ING4 or ING5 destabilize the protein and contribute to tumorigenesis. HBO1 is essential for global acetylation of histone H3K4 and H4, thus the acetylation activity of HBO1 may also induce the expression of anti-cancer genes such as Brahma. In acute myeloid leukemia, HBO1 expression is suppressed associated with the decease of global H4K5 acetylation. Interestingly, a fusion of nucleoporin-98 (NUP98)-HBO1 is identified in a patient with chronic myelomonocytic leukemia (CMML). NUP98-HBO1 is sufficient to generate CMML pathogenesis through aberrant histone acetylation on the promoter of oncogene such as HOXA9); Homo sapiens [Lan 2020]
- physiological function (enzyme KAT6B has tumor suppressorlike properties in cancer cells and exerts its tumor-inhibitory role through a defined type of histone H3 Lys23 acetyltransferase activity); Homo sapiens [Simo-Riudalbas 2015]
- physiological function (enzyme PCAF promotes cell apoptosis and functions as a hepatocellular carcinoma repressor through acetylation of histone H4 and inactivation of AKT signaling. Enzyme PCAF regulates acetylation of histone H4 and phosphorylation of AKT in HCC); Homo sapiens [Zheng 2013]
- physiological function (enzyme TgGCN5b is the only nuclear GCN5 family KAT known to be required for Toxoplasma tachyzoite replication); Toxoplasma gondii [Jeffers 2016b]
- physiological function (enzyme is essential for asexual intraerythrocytic growth. Overexpression of the long, active or a truncated, non-active version of the protein by stable integration of the expression cassette in the parasite genome results in changes of H4 acetylation and cell cycle progression. Overexpressing parasites shows changes in sensitivity to DNA-damaging agents); Plasmodium falciparum [Miao 2010]
- physiological function (expression of p300, but not of CBP, is strongly correlated with the malignant character of hepatocellular carcinoma. CBP/p300 HAT activity has an important role in malignant transformation, proliferation, apoptotic sensitivity and invasion in hepatocellular carcinoma); Homo sapiens [Inagaki 2016a]
- physiological function (genome-wide increase in histone acetylation stimulates replication independently of transcription in follicle cells. Enok is essential for mushroom body development, the mushroom bodies are the sites of olfactory learning and memory and in this function equivalent to the mammalian brain. Mof is required for sex chromosome dosage compensation acting in the MSL complex); Drosophila melanogaster [Voss 2009]
- physiological function (high mobility group domain-containing protein And-1 forms a complex with both histone H3 and isoform Gcn5. Downregulation of And-1 results in Gcn5 degradation, leading to the reduction of histone H3K9 and H3K56 acetylation. And-1 overexpression stabilizes Gcn5 through protein-protein interactions in vivo. And-1 expression is increased in cancer cells in a manner correlating with increase in Gcn5 and acetylation of H3K9 and H3K56); Homo sapiens [Li 2012b]
- physiological function (histone acetylation by the enzyme plays an integral role in the epigenetic regulation of gene expression); Homo sapiens [Leemhuis 2008]
- physiological function (histone acetylation is one of the major epigenetic mechanisms to regulate gene expression. MOZ is essential for the generation and maintenance of hematopoietic stem cells and for the appropriate development of myeloid, erythroid and B-lineage cell progenitors. MOZ is also required for self-renewal of hematopoietic stem cells); Mus musculus [Katsumoto 2008]
- physiological function (histone acetyltransferase CLOCK is a component of the transcriptional complex that includes transcriptional factor TFIID, and infected cell proteins ICP4, ICP27, and ICP22. CLOCK histone acetyltransferase is a component of the viral transcriptional machinery throughout the replicative cycle of the virus and ICP27 and ICP22 initiate their involvement in viral gene expression as components of viral transcriptome); Human alphaherpesvirus 1 [Kalamvoki 2011]
- physiological function (histone acetyltransferase Mof plays an essential role in the maintenance of embryonic stem cell self-renewal and pluripotency. Embryonic stem cells with Mof deletion lose characteristic morphology, alkaline phosphatase staining, and differentiation potential. They also have aberrant expression of the core transcription factors Nanog, Oct4, and Sox2. The phenotypes of Mof null embryonic stem cells can be partially suppressed by Nanog overexpression, supporting the idea that Mof functions as an upstream regulator of Nanog in embryonic stem cells. Mof is an integral component of the embryonic stem cell core transcriptional network and Mof primes genes for diverse developmental programs. Mof is also required for Wdr5 recruitment and histone H3K4 methylation at key regulatory loci); Mus musculus [Li 2012a]

References:
[Achour 2009] Achour, M.; Fuhrmann, G.; Alhosin, M.; Ronde, P.; Chataigneau, T.; Mousli, M.; Schini-Kerth, V.B.; Bronner, C. UHRF1 recruits the histone acetyltransferase Tip60 and controls its expression and activity (2009), Biochem. Biophys. Res. Commun., 390, 523-528.
[Dmitriev 2008] Dmitriev, R.I.; Shakhparonov, M.I.; Pestov, N.B. Structure and function of MYST1 histone acetyltransferase in the interactome of animal cells (2008), Biochemistry (Moscow), 73, 839-852.
[Voss 2009] Voss, A.K.; Thomas, T. MYST family histone acetyltransferases take center stage in stem cells and development (2009), Bioessays, 31, 1050-1061.
[Katsumoto 2008] Katsumoto, T.; Yoshida, N.; Kitabayashi, I. Roles of the histone acetyltransferase monocytic leukemia zinc finger protein in normal and malignant hematopoiesis (2008), Cancer Sci., 99, 1523-1527.
[Kim 2009a] Kim, W.; Benhamed, M.; Servet, C.; Latrasse, D.; Zhang, W.; Delarue, M.; Zhou, D.X. Histone acetyltransferase GCN5 interferes with the miRNA pathway in Arabidopsis (2009), Cell Res., 19, 899-909.
[Wang 2010] Wang, J.; Weaver, I.; Gauthier-Fisher, A.; Wang, H.; He, L.; Yeomans, J.; Wondisford, F.; Kaplan, D.; Miller, F. CBP histone acetyltransferase activity regulates embryonic neural differentiation in the normal and Rubinstein-Taybi syndrome brain (2010), Dev. Cell, 18, 114-125.
[Leemhuis 2008] Leemhuis, H.; Nightingale, K.P.; Hollfelder, F. Directed evolution of a histone acetyltransferase - enhancing thermostability, whilst maintaining catalytic activity and substrate specificity (2008), FEBS J., 275, 5635-5647.
[Iizuka 2009] Iizuka, M.; Takahashi, Y.; Mizzen, C.A.; Cook, R.G.; Fujita, M.; Allis, C.D.; Frierson, H.F.; Fukusato, T.; Smith, M.M. Histone acetyltransferase Hbo1: catalytic activity, cellular abundance, and links to primary cancers (2009), Gene, 436, 108-114.
[Miotto 2008] Miotto, B.; Struhl, K. HBO1 histone acetylase is a coactivator of the replication licensing factor Cdt1 (2008), Genes Dev., 22, 2633-2638.
[Decker 2008] Decker, P.V.; Yu, D.Y.; Iizuka, M.; Qiu, Q.; Smith, M.M. Catalytic-site mutations in the MYST family histone acetyltransferase Esa1 (2008), Genetics, 178, 1209-1220.
[Gomez 2008] Gomez, E.B.; Nugent, R.L.; Laria, S.; Forsburg, S.L. Schizosaccharomyces pombe histone acetyltransferase Mst1 (KAT5) is an essential protein required for damage response and chromosome segregation (2008), Genetics, 179, 757-771.
[Fillingham 2008] Fillingham, J.; Recht, J.; Silva, A.C.; Suter, B.; Emili, A.; Stagljar, I.; Krogan, N.J.; Allis, C.D.; Keogh, M.C.; Greenblatt, J.F. Chaperone control of the activity and specificity of the histone H3 acetyltransferase Rtt109 (2008), Mol. Cell. Biol., 28, 4342-4353.
[Guelman 2009] Guelman, S.; Kozuka, K.; Mao, Y.; Pham, V.; Solloway, M.J.; Wang, J.; Wu, J.; Lill, J.R.; Zha, J. The double-histone-acetyltransferase complex ATAC is essential for mammalian development (2009), Mol. Cell. Biol., 29, 1176-1188.
[Ginsburg 2009] Ginsburg, D.S.; Govind, C.K.; Hinnebusch, A.G. NuA4 lysine acetyltransferase Esa1 is targeted to coding regions and stimulates transcription elongation with Gcn5 (2009), Mol. Cell. Biol., 29, 6473-6487.
[Lopes da Rosa 2010] Lopes da Rosa, J.; Boyartchuk, V.L.; Zhu, L.J.; Kaufman, P.D. Histone acetyltransferase Rtt109 is required for Candida albicans pathogenesis (2010), Proc. Natl. Acad. Sci. USA, 107, 1594-1599.
[Li 2012a] Li, X.; Li, L.; Pandey, R.; Byun, J.S.; Gardner, K.; Qin, Z.; Dou, Y. The histone acetyltransferase MOF is a key regulator of the embryonic stem cell core transcriptional network (2012), Cell stem cell, 11, 163-178.
[Yuan 2012] Yuan, H.; Rossetto, D.; Mellert, H.; Dang, W.; Srinivasan, M.; Johnson, J.; Hodawadekar, S.; Ding, E.C.; Speicher, K.; Abshiru, N.; Perry, R.; Wu, J.; Yang, C.; Zheng, Y.G.; Speicher, D.W.; Thibault, P.; Verreault, A.; Johnson, F.B.; Berger, S.L.; Sternglanz, R.; McMahon, S.B.; Cote, J.; Marmorstein, R. MYST protein acetyltransferase activity requires active site lysine autoacetylation (2012), EMBO J., 31, 58-70.
[He 2011] He, T.; Hong, S.Y.; Huang, L.; Xue, W.; Yu, Z.; Kwon, H.; Kirk, M.; Ding, S.J.; Su, K.; Zhang, Z. Histone acetyltransferase p300 acetylates Pax5 and strongly enhances Pax5-mediated transcriptional activity (2011), J. Biol. Chem., 286, 14137-14145.
[Li 2011] Li, Y.; Jaramillo-Lambert, A.; Hao, J.; Yang, Y.; Zhu, W. The stability of histone acetyltransferase general control non-derepressible (Gcn) 5 is regulated by Cullin4-RING E3 ubiquitin ligase (2011), J. Biol. Chem., 286, 41344-41352.
[Zhao 2012] Zhao, H.; Jin, S.; Gewirtz, A.M. The histone acetyltransferase TIP60 interacts with c-Myb and inactivates its transcriptional activity in human leukemia (2012), J. Biol. Chem., 287, 925-934.
[Kalamvoki 2011] Kalamvoki, M.; Roizman, B. The histone acetyltransferase CLOCK is an essential component of the herpes simplex virus 1 transcriptome that includes TFIID, ICP4, ICP27, and ICP22 (2011), J. Virol., 85, 9472-9477.
[Miao 2010] Miao, J.; Fan, Q.; Cui, L.; Li, X.; Wang, H.; Ning, G.; Reese, J.C.; Cui, L. The MYST family histone acetyltransferase regulates gene expression and cell cycle in malaria parasite Plasmodium falciparum (2010), Mol. Microbiol., 78, 883-902.
[Li 2012b] Li, Y.; Jaramillo-Lambert, A.N.; Yang, Y.; Williams, R.; Lee, N.H.; Zhu, W. And-1 is required for the stability of histone acetyltransferase Gcn5 (2012), Oncogene, 31, 643-652.
[Liu 2013] Liu, Z.; Luo, X.; Liu, L.; Zhao, W.; Guo, S.; Guo, Y.; Wang, N.; He, H.; Liao, X.; Ma, W.; Zhou, H.; Zhang, T. Histone acetyltransferase p300 promotes MKL1-mediated transactivation of catechol-O-methyltransferase gene (2013), Acta Biochim. Biophys. Sin. (Shanghai), 45, 1002-1010.
[Bastiaansen 2013] Bastiaansen, A.J.; Ewing, M.M.; de Boer, H.C.; van der Pouw Kraan, T.C.; de Vries, M.R.; Peters, E.A.; Welten, S.M.; Arens, R.; Moore, S.M.; Faber, J.E.; Jukema, J.W.; Hamming, J.F.; Nossent, A.Y.; Quax, P.H. Lysine acetyltransferase PCAF is a key regulator of arteriogenesis (2013), Arterioscler. Thromb. Vasc. Biol., 33, 1902-1910.
[Simo-Riudalbas 2015] Simo-Riudalbas, L.; Perez-Salvia, M.; Setien, F.; Villanueva, A.; Moutinho, C.; Martinez-Cardus, A.; Moran, S.; Berdasco, M.; Gomez, A.; Vidal, E.; Soler, M.; Heyn, H.; Vaquero, A.; de la Torre, C.; Barcelo-Batllori, S.; Vidal, A.; Roz, L.; Pastorino, U.; Szakszon, K.; Borck, G.; Moura, C.S.; Carneiro, F.; Zondervan, I.; Savola, S.; Iwakawa, R.; Kohno, T.; Yokota, J.; Esteller, M. KAT6B is a tumor suppressor histone H3 lysine 23 acetyltransferase undergoing genomic loss in small cell lung cancer (2015), Cancer Res., 75, 3936-3945.
[Inagaki 2016a] Inagaki, Y.; Shiraki, K.; Sugimoto, K.; Yada, T.; Tameda, M.; Ogura, S.; Yamamoto, N.; Takei, Y.; Ito, M. Epigenetic regulation of proliferation and invasion in hepatocellular carcinoma cells by CBP/p300 histone acetyltransferase activity (2016), Int. J. Oncol., 48, 533-540.
[Chen 2013] Chen, L.; Wei, T.; Si, X.; Wang, Q.; Li, Y.; Leng, Y.; Deng, A.; Chen, J.; Wang, G.; Zhu, S.; Kang, J. Lysine acetyltransferase GCN5 potentiates the growth of non-small cell lung cancer via promotion of E2F1, cyclin D1, and cyclin E1 expression (2013), J. Biol. Chem., 288, 14510-14521.
[Stilger 2013] Stilger, K.L.; Sullivan, W.J. Elongator protein 3 (Elp3) lysine acetyltransferase is a tail-anchored mitochondrial protein in Toxoplasma gondii (2013), J. Biol. Chem., 288, 25318-25329.
[Zheng 2013] Zheng, X.; Gai, X.; Ding, F.; Lu, Z.; Tu, K.; Yao, Y.; Liu, Q. Histone acetyltransferase PCAF up-regulated cell apoptosis in hepatocellular carcinoma via acetylating histone H4 and inactivating AKT signaling (2013), Mol. Cancer, 12, 96.
[Fuellgrabe 2013] Fuellgrabe, J.; Lynch-Day, M.A.; Heldring, N.; Li, W.; Struijk, R.B.; Ma, Q.; Hermanson, O.; Rosenfeld, M.G.; Klionsky, D.J.; Joseph, B. The histone H4 lysine 16 acetyltransferase hMOF regulates the outcome of autophagy (2013), Nature, 500, 468-471.
[Hu 2015] Hu, Z.; Song, N.; Zheng, M.; Liu, X.; Liu, Z.; Xing, J.; Ma, J.; Guo, W.; Yao, Y.; Peng, H.; Xin, M.; Zhou, D.X.; Ni, Z.; Sun, Q. Histone acetyltransferase GCN5 is essential for heat stress-responsive gene activation and thermotolerance in Arabidopsis (2015), Plant J., 84, 1178-1191.
[Jeffers 2016b] Jeffers, V.; Gao, H.; Checkley, L.A.; Liu, Y.; Ferdig, M.T.; Sullivan, W.J. Garcinol inhibits GCN5-mediated lysine acetyltransferase activity and prevents replication of the parasite Toxoplasma gondii (2016), Antimicrob. Agents Chemother., 60, 2164-2170 .
[Shin 2017] Shin, S.; Choe, J. Crystal structure of Pseudomonas aeruginosa N-acetyltransferase PA4534 (2017), Biochem. Biophys. Res. Commun., 487, 236-240 .
[Zhang 2018a] Zhang, H.; Xu, X. Protein acetylation an important mechanism in actinobacteria (2018), Biosci. Rep., 38, BSR20170851 .
[Liu 2019a] Liu, Y.; Bao, C.; Wang, L.; Han, R.; Beier, U.H.; Akimova, T.; Cole, P.A.; Dent, S.Y.R.; Hancock, W.W. Complementary roles of GCN5 and PCAF in Foxp3+ T-regulatory cells (2019), Cancers (Basel), 11, 554 .
[Lan 2020] Lan, R.; Wang, Q. Deciphering structure, function and mechanism of lysine acetyltransferase HBO1 in protein acetylation, transcription regulation, DNA replication and its oncogenic properties in cancer (2020), Cell. Mol. Life Sci., 77, 637-649 .
[Dacquay 2017] Dacquay, L.; Flint, A.; Butcher, J.; Salem, D.; Kennedy, M.; Kaern, M.; Stintzi, A.; Baetz, K. NuA4 lysine acetyltransferase complex contributes to phospholipid homeostasis in Saccharomyces cerevisiae (2017), G3 (Bethesda), 7, 1799-1809 .
[Zhang 2016] Zhang, P.; Liu, Y.; Jin, C.; Zhang, M.; Tang, F.; Zhou, Y. Histone acetyltransferase GCN5 regulates osteogenic differentiation of mesenchymal stem cells by inhibiting NF-kappaB (2016), J. Bone Miner. Res., 31, 391-402 .
[Priebbenow 2020] Priebbenow, D.L.; Leaver, D.J.; Nguyen, N.; Cleary, B.; Lagiakos, H.R.; Sanchez, J.; Xue, L.; Huang, F.; Sun, Y.; Mujumdar, P.; Mudududdla, R.; Varghese, S.; Teguh, S.; Charman, S.A.; White, K.L.; Shackleford, D.M.; Katneni, K.; Cuellar, M.; Strasser, J.M.; Dahlin, J.L.; Walters, M.A.; Street, I.P.; Monahan, B.J.; Jarman, K.E.; Jousset Sabroux, H.; Falk, H.; Chung, M.C.; Hermans, S.J.; Downer, N.L.; Parker, M.W.; Voss, A.K.; Thomas, T.; Baell, J.B. Discovery of acylsulfonohydrazide-derived inhibitors of the lysine acetyltransferase, KAT6A, as potent senescence-inducing anti-cancer agents (2020), J. Med. Chem., 63, 4655-4684 .
[Vo 2020] Vo, T.T.L.; Park, J.H.; Lee, E.J.; Nguyen, Y.T.K.; Han, B.W.; Nguyen, H.T.T.; Mun, K.C.; Ha, E.; Kwon, T.K.; Kim, K.W.; Jeong, C.H.; Seo, J.H. Characterization of lysine acetyltransferase activity of recombinant human ARD1/NAA10 (2020), Molecules, 25, 588 .
[Lu Vo 2017] Lu Vo, T.; Park, J.; Seo, J.; Lee, E.; Choi, H.; Bae, S.; Le, H.; An, S.; Lee, H.; Wee, H.; Kim, K. ARD1-mediated aurora kinase A acetylation promotes cell proliferation and migration (2017), Oncotarget, 8, 57216-57230 .
[Rollins 2017] Rollins, M.; Huard, S.; Morettin, A.; Takuski, J.; Pham, T.T.; Fullerton, M.D.; Cote, J.; Baetz, K. Lysine acetyltransferase NuA4 and acetyl-CoA regulate glucose-deprived stress granule formation in Saccharomyces cerevisiae (2017), PLoS Genet., 13, e1006626 .
[Carabetta 2019] Carabetta, V.J.; Greco, T.M.; Cristea, I.M.; Dubnau, D. YfmK is an Nepsilon-lysine acetyltransferase that directly acetylates the histone-like protein HBsu in Bacillus subtilis (2019), Proc. Natl. Acad. Sci. USA, 116, 3752-3757 .